Relations of Homo sapiens HLCS in Recon X, through Pathway Commons
The pairs below are inferred automatically from reactions and complexes. Any citations are for those, not for the pair itself.

HLCS catalyses a step that follows the step catalysed by BTD [PMID 7842009, 12459313, 15059618]; SLC19A3 [PMID 7842009, 12459313, 14770311, 15623830].
HLCS catalyses a step that precedes the step catalysed by AACS [PMID 12623130]; ACSL1 [PMID 9784915, 10479480, 10675551, 11707336, 15292367]; ACSL3 [PMID 9784915, 10479480, 10675551, 11707336, 15292367]; ACSL4 [PMID 9784915, 10479480, 10675551, 11707336, 15292367]; ACSL5 [PMID 9784915, 10479480, 10675551, 11707336]; AK1; AK2 [PMID 195572, 5484814, 6182143, 7732023, 8843353, 9434148 and 8 more]; AK3 [PMID 11485571]; AK5 [PMID 9434148]; AK7; ALDH1A3 [PMID 11579996, 11946484]; ALDH3A1 [PMID 11579996, 11946484]; ALDH3B1 [PMID 11579996, 11946484]; ALDH3B2 [PMID 11579996, 11946484]; AMPD1 [PMID 1400401, 1429593, 2345176, 7732023, 9630604, 9857047 and 6 more]; AMPD2 [PMID 1400401, 1429593, 2345176, 7732023, 9630604, 9857047 and 6 more]; AMPD3 [PMID 1400401, 1429593, 2345176, 7732023, 9630604, 9857047 and 6 more]; BAAT [PMID 11980911]; CPS1 [PMID 1550832]; FASN [PMID 9759482, 14598172, 18406340]; GPD2 [PMID 1924964, 2009071, 2884217, 7341659, 10843999]; LEFTY1 [PMID 438652, 6173037, 10749848, 10884298, 15026425]; NT5C2 [PMID 11133996]; OXSM [PMID 9759482, 14598172, 18406340]; PRPS1.
HLCS catalyses a step that precedes the step catalysed by PRPS2; PYCR1 [PMID 438652, 6173037, 10749848, 10884298, 15026425]; PYCR2 [PMID 438652, 6173037, 10749848, 10884298, 15026425]; PYCR3 [PMID 438652, 6173037, 10749848, 10884298, 15026425]; SLC27A2.
HLCS controls consumption of biotin [PMID 7732023, 7842009, 8817339, 9630604, 10190325, 10677481 and 9 more]; biotinyl-5'-AMP.
HLCS controls production of adenosine 5'-monophosphate; biotinyl-5'-AMP [PMID 7842009, 12459313].